Compound: (7aS)-7a-Methyl-1,5-dioxo-2,3,5,6,7,7a-hexahydro-1H-indene-4-carboxyl-CoA
KEGG compound C23009
Also called: HIEC-CoA

Properties:
Formula: C32H46N7O19P3S
Exact mass: 957.1782
Mol weight: 957.73

Reactions:
(3aS,4S,5R,7aS)-5-Hydroxy-7a-methyl-1-oxooctahydro-1H-indene-4-carboxyl-CoA <=> (7aS)-7a-Methyl-1,5-dioxo-2,3,5,6,7,7a-hexahydro-1H-indene-4-carboxyl-CoA (R13480)
(7aS)-7a-Methyl-1,5-dioxo-2,3,5,6,7,7a-hexahydro-1H-indene-4-carboxyl-CoA + H2O <=> (3R)-2-(2-carboxyethyl)-3-methyl-6-oxocyclohex-1-ene-1-carboxyl-CoA (R13481, EC 4.1.-.-)

Pathways:
Steroid degradation (map00984)
Microbial metabolism in diverse environments (map01120)

Cross-references:
PubChem: 507530368
